MNXR149749: Phosphatidylcholine 2-acylhydrolase

Reaction: Lecithin (MNXM1107699) + H2O (WATER) = 2-Lysolecithin (MNXM1108000) + (9Z,12Z)-octadecadienoate (MNXM1108069)
Not balanced or not checked.
Compounds:
- Lecithin (MNXM1107699; seedM:cpd11624), C10H18NO8P*2, charge 0, SMILES [*]C(=O)OCC(COP(=O)([O-])OCC[N+](C)(C)C)OC([*])=O
- H2O (WATER; mnx:WATER), H2O, charge 0, SMILES [H]O[H]
- 2-Lysolecithin (MNXM1108000; seedM:cpd02601), C9H19NO7P*, charge 0, SMILES [*]C(=O)OCC(O)COP(=O)([O-])OCC[N+](C)(C)C
- (9Z,12Z)-octadecadienoate (MNXM1108069; chebi:30245), C18H31O2, charge -1, SMILES CCCCC/C=C\C/C=C\CCCCCCCC(=O)[O-]
EC numbers: 3.1.1.4 (phospholipase A2)

The same reaction in each source database:
- ModelSEED rxn07180 (Phosphatidylcholine 2-acylhydrolase; R07064): H2O + Lecithin = Linoleate + 2-Lysolecithin
